Pathway figure: Insulin-like Growth Factor-I (IGF-IR) is a transmembrane protein composed of two alpha (A) and two beta (B) subunits
Paper: New Insights from IGF-IR Stimulating Activity Analyses: Pathological Considerations . Joseph A.M.J.L. Janssen. Cells. 2020 Apr;9(4):862. PMC7226833, F1

Caption: The Insulin-like Growth Factor-I (IGF-IR) is a transmembrane protein composed of two alpha (α) and two beta (β) subunits. The conventional view was that the IGF-IR was exclusively a tyrosine kinase receptor and that the binding of IGF-I to the IGF-IR started the intracellular downstream signal cascade. In this model IGF-I or IGF-II binding to the IGF-IR promotes tyrosine kinase activity and autophosporylation of the beta subunit of the IGF-IR. Intracellularly the activated IGF-IR receptor recruits phosphorylated substrates Insulin receptor substrates (IRSs) and SH2 containing collagen-related proteins (SHC). Tyrosine phosphorylation of IRSs and SHC proteins induces downstream signaling activation through the PI3K-AKT and Ras/Raf/MEK/Erk pathways. It was further thought that activation of the PI3K-AKT pathway had predominantly metabolic effects whereas activation of the Ras/Raf/MEK/Erk pathway had predominantly mitogenic effects.
